MNXR108700: 1-alkyl-2-acyl-sn-glycero-3-phosphate phosphohydrolase

Reaction: 1-O-alkyl-2-acyl-sn-glycero-3-phosphate (MNXM32703) + H2O (WATER) = 1-O-alkyl-2-acyl-sn-glycerol (MNXM741340) + phosphate (MNXM9)
Mass and charge balanced.
Compounds:
- 1-O-alkyl-2-acyl-sn-glycero-3-phosphate (MNXM32703; chebi:73332), C4H5O7P*2, charge -2, SMILES [*]OC[C@H](COP(=O)([O-])[O-])OC([*])=O
- H2O (WATER; mnx:WATER), H2O, charge 0, SMILES [H]O[H]
- 1-O-alkyl-2-acyl-sn-glycerol (MNXM741340; chebi:52595), C4H6O4*2, charge 0, SMILES [*]OC[C@H](CO)OC([*])=O
- phosphate (MNXM9; chebi:43474), HO4P, charge -2, SMILES [H]OP(=O)([O-])[O-]
EC numbers: 3.1.3.4 (phosphatidate phosphatase)

The same reaction in each source database:
- KEGG R04162 (1-alkyl-2-acyl-sn-glycero-3-phosphate phosphohydrolase): 2-Acyl-1-alkyl-sn-glycero-3-phosphate + H2O <=> 1-Alkyl-2-acylglycerol + Orthophosphate
- Rhea 36239: 1-O-alkyl-2-acyl-sn-glycero-3-phosphate + H2O = 1-O-alkyl-2-acyl-sn-glycerol + phosphate
- ModelSEED rxn06610 (1-Alkyl-2-acyl-sn-glycero-3-phosphate phosphohydrolase; R04162): H2O + 2-Acyl-1-alkyl-sn-glycero-3-phosphate = Phosphate + 1-Alkyl-2-acylglycerol
